Organism: Homo sapiens
Source: miRTarBase
Content: experimentally tested microRNA to target interactions; genes are those of the organism named

Repressed targets with strong evidence (1):
- MDM2 (MDM2 proto-oncogene): Luciferase reporter assay, Western blotting, RNA-seq, qRT-PCR; PMID 33612481

Weak evidence from HITS-CLIP, PMID 19536157 (5):
PNPO, SRSF10, FUT1, PGM2L1, GLUL

Weak evidence from HITS-CLIP, PMID 21572407 (4):
FANCC ORAI2 RFK RRP7A

Weak evidence from HITS-CLIP, PMID 22927820 (3):
- GJD2 (gap junction protein delta 2)
- SLC25A16 (solute carrier family 25 member 16)
- ACOT9 (acyl-CoA thioesterase 9)

Weak evidence from HITS-CLIP, PMID 23313552 (14):
ATP6AP1, ZSWIM7, SFT2D2, ZNF749, STK4, RPS19, LRTOMT, CAPZB, IHO1, ALG14, CCDC38, PPIL4, WDR13, PDK3

Weak evidence from HITS-CLIP, PMID 23824327 (58):
- ADAMTS4 (ADAM metallopeptidase with thrombospondin type 1 motif 4)
- ANKRD9 (ankyrin repeat domain 9)
- C1orf50 (chromosome 1 open reading frame 50)
- C2orf15 (chromosome 2 open reading frame 15)
- C6orf132 (chromosome 6 open reading frame 132)
- C6orf89 (chromosome 6 open reading frame 89)
- CCR6 (C-C motif chemokine receptor 6)
- CERS4 (ceramide synthase 4)
- CLN8 (CLN8 transmembrane ER and ERGIC protein)
- CYCS (cytochrome c, somatic)
- DCTN6 (dynactin subunit 6)
- ELP2 (elongator acetyltransferase complex subunit 2)
- FAXC (failed axon connections homolog, metaxin like GST domain containing)
- FGD6 (FYVE, RhoGEF and PH domain containing 6)
- FSD2 (fibronectin type III and SPRY domain containing 2)
- GALNT6 (polypeptide N-acetylgalactosaminyltransferase 6)
- GARIN1A (golgi associated RAB2 interactor 1A)
- GTF2H5 (general transcription factor IIH subunit 5)
- HYCC2 (hyccin PI4KA lipid kinase complex subunit 2)
- HYPK (huntingtin interacting protein K)
- IKZF3 (IKAROS family zinc finger 3)
- IL10RB (interleukin 10 receptor subunit beta)
- IL36B (interleukin 36 beta)
- KIAA0586 (KIAA0586)
- KIAA0930 (KIAA0930)
- LRAT (lecithin retinol acyltransferase)
- LRRC2 (leucine rich repeat containing 2)
- MYCBP (MYC binding protein)
- NPR1 (natriuretic peptide receptor 1)
- NUBPL (NUBP iron-sulfur cluster assembly factor, mitochondrial)
- OAS3 (2'-5'-oligoadenylate synthetase 3)
- PAK3 (p21 (RAC1) activated kinase 3)
- PGCKA1 (PDCD10 and GCKIII kinases associated 1)
- PLEKHA1 (pleckstrin homology domain containing A1)
- PRR23A (proline rich 23A)
- RBMS2 (RNA binding motif single stranded interacting protein 2)
- RIOK3 (RIO kinase 3)
- RPL7L1 (ribosomal protein L7 like 1)
- RUNDC1 (RUN domain containing 1)
- SCN2B (sodium voltage-gated channel beta subunit 2)
- SEMA7A (semaphorin 7A (JohnMiltonHagen blood group))
- SERF1B (small EDRK-rich factor 1B)
- SKAP2 (src kinase associated phosphoprotein 2)
- SLC25A33 (solute carrier family 25 member 33)
- SLC35F6 (solute carrier family 35 member F6)
- THAP1 (THAP domain containing 1)
- TIMM8A (translocase of inner mitochondrial membrane 8A)
- TMEM192 (transmembrane protein 192)
- TRIM56 (tripartite motif containing 56)
- TRIM71 (tripartite motif containing 71)
- TTC38 (tetratricopeptide repeat domain 38)
- UBE2V2 (ubiquitin conjugating enzyme E2 V2)
- ZNF429 (zinc finger protein 429)
- ZNF440 (zinc finger protein 440)
- ZNF573 (zinc finger protein 573)
- ZNF675 (zinc finger protein 675)
- ZNF708 (zinc finger protein 708)
- ZNF878 (zinc finger protein 878)

Weak evidence from HITS-CLIP, PMID 27418678 (39):
NOS1, SNX2, ERBB3, EPS8, ZBTB37, SWSAP1, GLB1L, ERVMER34-1, FLVCR1, H2BC8, POLL, GMEB1, OSTF1, JAKMIP2, FAM241A, COX6B1, GPR155, CCDC170, HOOK3, TRMT2B, LILRB1, MTA3, POLR3A, EPB42, ZC2HC1C,
APOBEC3C, APOL6, TMEM245, ATAD3C, MCOLN2, TECPR1, ZNF426, RPS27A, MAGT1, KCNJ3, RAB27A, ELMOD1, METAP1, ANKS4B

Weak evidence from HITS-CLIP, PMID 28735896 (4):
- TMEM132B (transmembrane protein 132B)
- STON2 (stonin 2)
- ANKLE1 (ankyrin repeat and LEM domain containing 1)
- AIRE (autoimmune regulator)

Weak evidence from PAR-CLIP, HITS-CLIP, PMID 21572407 (1):
ZNF485

Weak evidence from PAR-CLIP, PMID 20371350 (8):
CC2D1B, CENPP, IGFBP5, LHX6, RPP14, SLC30A9, TAF8, ZNF277

Weak evidence from PAR-CLIP, PMID 21572407 (9):
- UTP6 (UTP6 small subunit processome component)
- CGAS (cyclic GMP-AMP synthase)
- KNSTRN (kinetochore localized astrin (SPAG5) binding protein)
- SNAP47 (synaptosome associated protein 47)
- PCYT1A (phosphate cytidylyltransferase 1A, choline)
- YARS1 (tyrosyl-tRNA synthetase 1)
- STOX2 (storkhead box 2)
- SLC30A5 (solute carrier family 30 member 5)
- ZBTB44 (zinc finger and BTB domain containing 44)

Weak evidence from PAR-CLIP, PMID 22012620 (11):
- ZFP14 (ZFP14 zinc finger protein)
- TTR (transthyretin)
- COL9A2 (collagen type IX alpha 2 chain)
- CMBL (carboxymethylenebutenolidase homolog)
- RPS27 (ribosomal protein S27)
- MBL2 (mannose binding lectin 2)
- TCN2 (transcobalamin 2)
- RAB13 (RAB13, member RAS oncogene family)
- TMF1 (TATA element modulatory factor 1)
- TM4SF5 (transmembrane 4 L six family member 5)
- EPB41L1 (erythrocyte membrane protein band 4.1 like 1)

Weak evidence from PAR-CLIP, PMID 22100165 (6):
FAM120AOS, LRIT3, MIR9-1HG, PAPPA, PGLS, VOPP1

Weak evidence from PAR-CLIP, PMID 22291592 (1):
- ZNF607 (zinc finger protein 607)

Weak evidence from PAR-CLIP, PMID 23446348 (47):
SSBP2, IFNAR1, ENO4, SRGAP1, OR7D2, ZNF8, CMPK1, ALG1, USP42, TRAF3IP2, PTGR2, DMXL1, C15orf40, NUDT3, MAPK1IP1L, CHAF1B, CACNG1, SLC16A10, NOA1, RAB3B, NPFFR1, ZKSCAN4, TIMELESS, C3orf62, RSL1D1,
LYRM7, GSTK1, COQ10B, RTF1, GDPD1, IFT38, SLC35E1, MED28, QSOX1, MRPS10, DEGS1, PLXDC2, RBM4B, NDUFV3, PGPEP1, SRM, ATP8B1, MYPN, FARSB, SLC38A7, CFAP418, SLC25A45

Weak evidence from PAR-CLIP, PMID 23592263 (40):
MAPK1, TP53, VPS37C, BPTF, TFPI, BBC3, SGPL1, ZC3HAV1L, NCKAP1, DNAJC10, SLC25A25, ZNF843, FN3K, CSRNP2, B4GALT5, RBM27, SLC2A14, STX7, AVL9, SECISBP2L, RER1, XPNPEP3, TIGD5, HSD11B1L, CEP97,
CXCL16, ZNF561, STIM1, TAF1D, POFUT2, TNRC18P2, GRWD1, ATP6V1F, PPP2R5E, TRIM72, CCL22, HLA-A, RAB22A, ARL14EP, CCDC117

Weak evidence from PAR-CLIP, PMID 23708386 (1):
IL5RA

Weak evidence from PAR-CLIP, PMID 24398324 (1):
TUBB2A

Weak evidence from PAR-CLIP, PMID 26701625 (26):
ATXN1L, CCND1, CD3G, CDC25B, CHST1, CLEC17A, CTXN1, CYTH2, EEIG1, EPHA2, FGF19, GCM1, GPR183, GTPBP1, HDAC5, LMNB2, NANP, NFE2L1, PLCD3, PRRC2B, SHANK3, TEX261, TMEM214, TPM3, TRMU,
TULP3

Weak evidence from PAR-CLIP, PMID 27292025 (17):
- GIPC1 (GIPC PDZ domain containing family member 1)
- GGCX (gamma-glutamyl carboxylase)
- TTC22 (tetratricopeptide repeat domain 22)
- ZNF347 (zinc finger protein 347)
- RNF125 (ring finger protein 125)
- KRTAP9-6 (keratin associated protein 9-6)
- ATP6V0E1 (ATPase H+ transporting V0 subunit e1)
- RHOF (ras homolog family member F, filopodia associated)
- MED29 (mediator complex subunit 29)
- TMEM33 (transmembrane protein 33)
- MRPS21 (mitochondrial ribosomal protein S21)
- DNTTIP2 (deoxynucleotidyltransferase terminal interacting protein 2)
- KCTD21 (potassium channel tetramerization domain containing 21)
- LAT2 (linker for activation of T cells family member 2)
- TGS1 (trimethylguanosine synthase 1)
- REEP3 (receptor accessory protein 3)
- BMP8A (bone morphogenetic protein 8a)

microRNA: hsa-miR-1273f
